Ortholog: kinetochore protein Mis12/MTW1
KEGG ortholog K11559
Symbol: mis12, MTW1

[Genes in model organisms]
Saccharomyces cerevisiae (budding yeast): MTW1
Schizosaccharomyces pombe (fission yeast): mis12
